Organism: Homo sapiens
Source: DisGeNet, disease

Members (2):
AKT1, PTEN

Category: Proteus-Like Syndrome (disorder)